Imbalanced Lignin Biosynthesis Promotes the Sexual Reproduction of Homothallic Oomycete Pathogens
Imbalanced Lignin Biosynthesis Promotes the Sexual Reproduction of Homothallic Oomycete Pathogens. Michaël Quentin, et al. PLoS Pathog. 2009 Jan;5(1):e1000264. PMC2613516, Figure 1

The main pathway in dicotyledonous plants is highlighted in black, involving phenylalanine ammonia-lyase (PAL), cinnamate 4-hydroxylase (C4H), 4-coumarate CoA ligase (4CL), p-hydroxycinnamoyl-CoA: quinate shikimate p-hydroxycinnamoyltransferase (HCT), p-coumarate 3-hydroxylase (C3H), caffeoyl-CoA O-methyltransferase (CCOMT), hydroxycinnamyl-CoA reductase (CCR), ferulate 5-hydroxylase (F5H), caffeate O-methyltransferase (COMT), and cinnamyl alcohol dehydrogenase (CAD). Alternate pathways are in light grey. H subunits are only minor lignin components in dicots. Adapted from ,.
